A KEGG ortholog group

[Functional classification]
* KEGG Orthology (KO) > Brite Hierarchies > Protein families: metabolism > Protein kinases
* Enzymes > 2. Transferases > 2.7  Transferring phosphorus-containing groups > 2.7.11  Protein-serine/threonine kinases > 2.7.11.1  non-specific serine/threonine protein kinase
* Protein kinases > Serine/threonine kinases: AGC group > Other

This ortholog is phototropin.
KEGG ortholog K20715
Symbol: PHOT
EC: 2.7.11.1

[Genes in model organisms]
* Arabidopsis thaliana (thale cress): PHOT1, PHOT2
* Oryza sativa japonica (Japanese rice): Osnph1b, PHOT1B, Osnph1a

[Cross-references]
* GO: 0009882

[References]
* Huala E et al. Arabidopsis NPH1: a protein kinase with a putative redox-sensing domain. Science 278:2120-3 (1997) PMID:9405347
* Sakai T et al. Arabidopsis nph1 and npl1: blue light receptors that mediate both phototropism and chloroplast relocation. Proc Natl Acad Sci U S A 98:6969-74 (2001) doi:10.1073/pnas.101137598
